Dichlorodiphenyldichloroethane
Mus musculus, Comparative Toxicogenomics Database, MeSH D003632

Interactions in context:
- Dichlorodiphenyldichloroethane inhibits the reaction [DAT protein results in increased uptake of Dopamine] (PMID 18533268)
- Dichlorodiphenyldichloroethane binds to and results in increased activity of NR1I2 protein (PMID 21115097, 33049310)
- Dichlorodiphenyldichloroethane binds to and results in increased activity of PPARG protein (PMID 33049310)
- Dichlorodiphenyldichloroethane inhibits the reaction [SLC18A2 protein results in increased uptake of Dopamine] (PMID 18533268)
